Data on one enzyme class from the literature (BRENDA)
Reaction: efficient cleavage of Ala-Thr-His-Glu-Val-Tyr-Phe(NO2)-Val-Arg-Lys-Ala, no cleavage with Ser, Arg or Glu at P1, Gly or Phe at P2, and Pro at P3. Specifically liberates the five major structural proteins from the common gag precursor, as well as reverse transcriptase and integrase from the gag-pol precursor

Substrates and products:
- Ala-Thr-His-Arg-Val-Tyr-Phe(NO2)-Val-Arg-Lys-Ala + H2O -> Ala-Thr-His-Arg-Val-Tyr + Phe(NO2)-Val-Arg-Lys-Ala; Avian myeloblastosis-associated virus [Strop 1991]
- Ala-Thr-His-Asp-Val-Tyr-Phe(NO2)-Val-Arg-Lys-Ala + H2O -> Ala-Thr-His-Asp-Val-Tyr + Phe(NO2)-Val-Arg-Lys-Ala; Avian myeloblastosis-associated virus [Strop 1991]
- Ala-Thr-His-Gln-Ala-Tyr-Phe(NO2)-Val-Arg-Lys-Ala + H2O -> Ala-Thr-His-Gln-Ala-Tyr + Phe(NO2)-Val-Arg-Lys-Ala; Avian myeloblastosis-associated virus [Strop 1991]
- Ala-Thr-His-Gln-Ile-Tyr-Phe(NO2)-Val-Arg-Lys-Ala + H2O -> Ala-Thr-His-Gln-Ile-Tyr + Phe(NO2)-Val-Arg-Lys-Ala; Avian myeloblastosis-associated virus [Strop 1991]
- Ala-Thr-His-Gln-Leu-Tyr-Phe(NO2)-Val-Arg-Lys-Ala + H2O -> Ala-Thr-His-Gln-Leu-Tyr + Phe(NO2)-Val-Arg-Lys-Ala; Avian myeloblastosis-associated virus [Strop 1991]
- Ala-Thr-His-Gln-Val-Phe-Phe(NO2)-Val-Arg-Lys-Ala + H2O -> Ala-Thr-His-Gln-Val-Phe + Phe(NO2)-Val-Arg-Lys-Ala; Avian myeloblastosis-associated virus [Strop 1991]
- Ala-Thr-His-Gln-Val-Tyr-Phe(NO2)-Val-Arg-Lys-Ala + H2O -> Ala-Thr-His-Gln-Val-Tyr + Phe(NO2)-Val-Arg-Lys-Ala; Avian myeloblastosis-associated virus [Strop 1991]
- Ala-Thr-His-Glu-Val-Tyr-Phe(NO2)-Val-Arg-Lys-Ala + H2O -> Ala-Thr-His-Glu-Val-Tyr + Phe(NO2)-Val-Arg-Lys-Ala; Avian myeloblastosis-associated virus [Pichova 1992, Strop 1991]
- Ala-Thr-His-Tyr-Val-Tyr-Phe(NO2)-Val-Arg-Lys-Ala + H2O -> Ala-Thr-His-Tyr-Val-Tyr + Phe(NO2)-Val-Arg-Lys-Ala; Avian myeloblastosis-associated virus [Strop 1991]
- ALV Pr76 Gag + H2O -> ?; Avian myeloblastosis-associated virus [Konvalinka 1995]
- HIV-1 polyprotein + H2O -> ? (cleavage of the HIV-1 polyprotein only at concentrations above 0.001 mM. Cleavage products are very similar or identical to that of HIV-1 protease); Avian myeloblastosis-associated virus [Konvalinka 1995]
- Thr-Phe-Gln-Ala-Tyr-Pro-Leu-Arg-Glu-Ala + H2O -> Thr-Phe-Gln-Ala-Tyr + Pro-Leu-Arg-Glu-Ala; Avian myeloblastosis-associated virus [Ohlendorf 1992]

Metals and ions:
- cleavage of ALV PR76Gag and HIV-1 polyprotein is stimulated by high salt concentrations; Avian myeloblastosis-associated virus [Konvalinka 1995]

KM:
- 0.0016 mM for Ala-Thr-His-Tyr-Val-Tyr-Phe(NO2)-Val-Arg-Lys-Ala (mutant enzyme A100L/V104T/R105P/G106V/S107N); Avian myeloblastosis-associated virus [Strop 1991]
- 0.0033 mM for Ala-Thr-His-Glu-Val-Tyr-Phe(NO2)-Val-Arg-Lys-Ala (mutant enzyme A100L/V104T/R105P/G106V/S107N); Avian myeloblastosis-associated virus [Strop 1991]
- 0.004 mM for Ala-Thr-His-Arg-Val-Tyr-Phe(NO2)-Val-Arg-Lys-Ala (mutant enzyme A100L/V104T/R105P/G106V/S107N); Avian myeloblastosis-associated virus [Strop 1991]
- 0.0062 mM for Ala-Thr-His-Glu-Val-Tyr-Phe(NO2)-Val-Arg-Lys-Ala (wild-type enzyme); Avian myeloblastosis-associated virus [Strop 1991]
- 0.007 mM for Ala-Thr-His-Asp-Val-Tyr-Phe(NO2)-Val-Arg-Lys-Ala (mutant enzyme A100L/V104T/R105P/G106V/S107N); Avian myeloblastosis-associated virus [Strop 1991]
- 0.007 mM for Ala-Thr-His-Gln-Ile-Tyr-Phe(NO2)-Val-Arg-Lys-Ala (mutant enzyme A100L/V104T/R105P/G106V/S107N); Avian myeloblastosis-associated virus [Strop 1991]
- 0.007 mM for Ala-Thr-His-Gln-Val-Tyr-Phe(NO2)-Val-Arg-Lys-Ala (mutant enzyme A100L/V104T/R105P/G106V/S107N); Avian myeloblastosis-associated virus [Strop 1991]
- 0.013 mM for Ala-Thr-His-Gln-Val-Phe-Phe(NO2)-Val-Arg-Lys-Ala (mutant enzyme A100L/V104T/R105P/G106V/S107N); Avian myeloblastosis-associated virus [Strop 1991]
- 0.024 mM for Ala-Thr-His-Arg-Val-Tyr-Phe(NO2)-Val-Arg-Lys-Ala (wild-type enzyme); Avian myeloblastosis-associated virus [Strop 1991]
- 0.025 mM for Ala-Thr-His-Asp-Val-Tyr-Phe(NO2)-Val-Arg-Lys-Ala (wild-type enzyme); Avian myeloblastosis-associated virus [Strop 1991]
- 0.025 mM for Ala-Thr-His-Gln-Leu-Tyr-Phe(NO2)-Val-Arg-Lys-Ala (mutant enzyme A100L/V104T/R105P/G106V/S107N); Avian myeloblastosis-associated virus [Strop 1991]
- 0.026 mM for Ala-Thr-His-Tyr-Val-Tyr-Phe(NO2)-Val-Arg-Lys-Ala (wild-type enzyme); Avian myeloblastosis-associated virus [Strop 1991]
- 0.042 mM for Ala-Thr-His-Gln-Ile-Tyr-Phe(NO2)-Val-Arg-Lys-Ala (wild-type enzyme); Avian myeloblastosis-associated virus [Strop 1991]
- 0.082 mM for Ala-Thr-His-Gln-Val-Tyr-Phe(NO2)-Val-Arg-Lys-Ala (wild-type enzyme); Avian myeloblastosis-associated virus [Strop 1991]
- 0.12 mM for Ala-Thr-His-Gln-Leu-Tyr-Phe(NO2)-Val-Arg-Lys-Ala (wild-type enzyme); Avian myeloblastosis-associated virus [Strop 1991]

kcat:
- 0.2 s-1 for Ala-Thr-His-Gln-Leu-Tyr-Phe(NO2)-Val-Arg-Lys-Ala (wild-type enzyme); Avian myeloblastosis-associated virus [Strop 1991]
- 0.5 s-1 for Ala-Thr-His-Gln-Ala-Tyr-Phe(NO2)-Val-Arg-Lys-Ala (wild-type enzyme); Avian myeloblastosis-associated virus [Strop 1991]
- 1.4 s-1 for Ala-Thr-His-Asp-Val-Tyr-Phe(NO2)-Val-Arg-Lys-Ala (wild-type enzyme); Avian myeloblastosis-associated virus [Strop 1991]
- 1.5 s-1 for Ala-Thr-His-Gln-Leu-Tyr-Phe(NO2)-Val-Arg-Lys-Ala (mutant enzyme A100L/V104T/R105P/G106V/S107N); Avian myeloblastosis-associated virus [Strop 1991]
- 11 s-1 for Ala-Thr-His-Asp-Val-Tyr-Phe(NO2)-Val-Arg-Lys-Ala (mutant enzyme A100L/V104T/R105P/G106V/S107N); Avian myeloblastosis-associated virus [Strop 1991]
- 2 s-1 for Ala-Thr-His-Gln-Ile-Tyr-Phe(NO2)-Val-Arg-Lys-Ala (wild-type enzyme); Avian myeloblastosis-associated virus [Strop 1991]
- 2.6 s-1 for Ala-Thr-His-Gln-Ala-Tyr-Phe(NO2)-Val-Arg-Lys-Ala (mutant enzyme A100L/V104T/R105P/G106V/S107N); Avian myeloblastosis-associated virus [Strop 1991]
- 3.1 s-1 for Ala-Thr-His-Arg-Val-Tyr-Phe(NO2)-Val-Arg-Lys-Ala (wild-type enzyme); Avian myeloblastosis-associated virus [Strop 1991]
- 3.2 s-1 for Ala-Thr-His-Gln-Val-Phe-Phe(NO2)-Val-Arg-Lys-Ala (mutant enzyme A100L/V104T/R105P/G106V/S107N); Avian myeloblastosis-associated virus [Strop 1991]
- 3.9 s-1 for Ala-Thr-His-Gln-Ile-Tyr-Phe(NO2)-Val-Arg-Lys-Ala (mutant enzyme A100L/V104T/R105P/G106V/S107N); Avian myeloblastosis-associated virus [Strop 1991]
- 4.3 s-1 for Ala-Thr-His-Arg-Val-Tyr-Phe(NO2)-Val-Arg-Lys-Ala (mutant enzyme A100L/V104T/R105P/G106V/S107N); Avian myeloblastosis-associated virus [Strop 1991]
- 4.7 s-1 for Ala-Thr-His-Glu-Val-Tyr-Phe(NO2)-Val-Arg-Lys-Ala (wild-type enzyme); Avian myeloblastosis-associated virus [Strop 1991]
- 4.9 s-1 for Ala-Thr-His-Gln-Val-Tyr-Phe(NO2)-Val-Arg-Lys-Ala (wild-type enzyme); Avian myeloblastosis-associated virus [Strop 1991]
- 5 s-1 for Ala-Thr-His-Glu-Val-Tyr-Phe(NO2)-Val-Arg-Lys-Ala (mutant enzyme A100L/V104T/R105P/G106V/S107N); Avian myeloblastosis-associated virus [Strop 1991]
- 6.8 s-1 for Ala-Thr-His-Tyr-Val-Tyr-Phe(NO2)-Val-Arg-Lys-Ala (mutant enzyme A100L/V104T/R105P/G106V/S107N); Avian myeloblastosis-associated virus [Strop 1991]
- 7.1 s-1 for Ala-Thr-His-Gln-Val-Phe-Phe(NO2)-Val-Arg-Lys-Ala (mutant enzyme A100L/V104T/R105P/G106V/S107N); Avian myeloblastosis-associated virus [Strop 1991]
- 9 s-1 for Ala-Thr-His-Gln-Val-Tyr-Phe(NO2)-Val-Arg-Lys-Ala (mutant enzyme A100L/V104T/R105P/G106V/S107N); Avian myeloblastosis-associated virus [Strop 1991]

Localisation:
- cytoplasm (recombinant enzyme); Avian myeloblastosis-associated virus [Pichova 1992]
- inclusion body (recombinant enzyme); Avian myeloblastosis-associated virus [Pichova 1992]

Variants:
- A100L/V104T/R105P/G106V/S107N (mutant enzyme shows increased proteolytic activity in vitro, mutant plasmid-transfected turkey fibroblasts display an unimpaired virus production in cell cultures. The mutant progeny virus is infectious and ist pattern of gag processing products appears identical to that of wild-type virus. The predominant morphology of mutant viral particles is altered); Avian myeloblastosis-associated virus [Sedlacek 1993]
- A100L/V104T/R105P/G106V/S107N (proteolytic activity of the mutant enzyme is higher than that of the wild-type enzyme. For Ala-Thr-His-Gln-Val-Tyr-Phe(NO2)-Val-Arg-Lys-Ala the parameter turnover-number/Km-value shows a 23fold increase, alteration of the specificity of the mutant enzyme towards that of HIV-1 protease); Avian myeloblastosis-associated virus [Strop 1991]
- A100L/V104T/R105P/G106V/S107N (the mutant with marked preference for HIC-derived peptide substrates does not cleave the HIV-1 polyprotein); Avian myeloblastosis-associated virus [Konvalinka 1995]

Molecular weight:
- 14000 Da (gel filtration); Avian myeloblastosis-associated virus [Pichova 1992]

pI:
- 6.7 (isoelectric focusing); Avian myeloblastosis-associated virus [Pichova 1992]

Crystal structure:
- hanging drop method; Avian myeloblastosis-associated virus [Ohlendorf 1992]

Cloning:
- expression of the truncated precursor (Pr25lac-DELTAgag) in Escherichia coli, structurally correct processing; Avian myeloblastosis-associated virus [Pichova 1992]
- mutant enzyme A100L/V104T/R105P/G106V/S107N; Avian myeloblastosis-associated virus [Sedlacek 1993]

Enzyme: EC 3.4.23.B13: proteinase P15.
Class: Hydrolases > Acting on peptide bonds (peptidases) > Aspartic endopeptidases
Synonyms: 15gag proteinase, MAV-PR, myeloblastosis associated virus proteinase, p15gag proteinase
Protein:
- Avian myeloblastosis-associated virus [Sedlacek 1993, Strop 1991, Konvalinka 1995]
- gag (P26315); Avian myeloblastosis-associated virus [Ohlendorf 1992, Pichova 1992]

References:
[Ohlendorf 1992] Ohlendorf, D.H.; Foundling, S.I.; Wendoloski, J.J.; Sedlacek, J.; Strop, P.; Salemme, F.R. Structural studies of the retroviral proteinase from avian myeloblastosis associated virus (1992), Proteins, 14, 382-391.
[Sedlacek 1993] Sedlacek, J.; Fabry, M.; Coward, J.E.; Horejsi, M.; Strop, P.; Luftig, R.B. Myeloblastosis associated virus (MAV) proteinase site-mutated to be HIV-like has a higher activity and allows production of infectious but morphologically altered virus (1993), Virology, 192, 667-672.
[Pichova 1992] Pichova, I.; Strop, P.; Sedlacek, J.; Kapralek, F.; Benes, V.; Travnicek, M.; Pavlickova, L.; Soucek, M.; Kostka, V.; Foundling, S. Isolation, biochemical characterization and crystallization of the p15gag proteinase of myeloblastosis associated virus expressed in E. coli (1992), Int. J. Biochem., 24, 235-242.
[Strop 1991] Strop, P.; Horejsi, M.; Konvalinka, J.; Skrabana, R.; Velek, J.; Blaha, I.; Cerna, V.; Pichova, I.; Pavlickova, L.; et al. Protein-engineered proteinase of myeloblastosis associated virus, an enzyme of high activity and HIV-1 proteinase-like specificity (1991), Adv. Exp. Med. Biol., 306, 515-518.
[Konvalinka 1995] Konvalinka, J.; Heuser, A.M.; Hruskova-Heidingsfeldova, O.; Vogt, V.M.; Sedlacek, J.; Strop, P.; Krausslich, H.G. Proteolytic processing of particle-associated retroviral polyproteins by homologous and heterologous viral proteinases (1995), Eur. J. Biochem., 228, 191-198.